Deposition of energy leading to lung cancer (part 3 of 3)

Chancellor JC, Scott GBI and Sutton JP. 2014. Space Radiation: The number One Risk to Astronaut Health beyond Low Earth Orbit. Life 4:491-510.
Chang, H. et al. (2017), Non-homologous DNA end joining and alternative pathways to double strand break repair., Nature Rev. Mol. Cell. Biol., 18:495-506.
Charlton, D.E., H. Nikjoo & J.L. Humm (1989), Calculation of initial yields of single- and double-strand breaks in cell nuclei from electrons, protons and alpha particles., Int. J. Rad. Biol., 53(3):353-365, DOI: 10.1080/09553008814552501
Cheki, M. et al. (2016), The radioprotective effect of metformin against cytotoxicity and genotoxicity induced by ionizing radiation in cultured human blood lymphocytes., Mutat Res - Genet Toxicol Environ Mutagen. 809:24–32. doi:10.1016/j.mrgentox.2016.09.001.
Chen DJ, Striniste GF, Tokita N. 1984. The Genotoxicity of Alpha Particles in Human Embryonic Skin Fibroblasts. Radiat Res. 100:321-327.
Chernikova, S.B., R.L. Wells & M. Elkind (1999), Wortmannin Sensitizes Mammalian Cells to Radiation by Inhibiting the DNA-Dependent Protein Kinase-Mediated Rejoining of Double-Strand Breaks., Radiat. Res., 151:159-166.
Christensen, D.M. (2014), Management of Ionizing Radiation Injuries and Illnesses, Part 3: Radiobiology and Health Effects of Ionizing Radiation., J Am Osteopath Assoc., 114(7):556–565. doi:10.7556/jaoa.2014.109.
Cornforth MN, Bailey SM, Goodwin EH. 2002. Dose Responses for Chromsome Aberrations Produced in Noncycling Primary Human Fibroblasts by Alpha Particles, and by Gamma Rays Delivered at Sublimating Low Dose Rates. Radiat Res. 158:43-53.
Cortot, A.B. et al. (2014), Mutation of TP53 and Alteration of p14 arf Expression in EGFR- and KRAS -Mutated Lung Adenocarcinomas., Clinical Lung Cancer, 15(2):124–130, doi:10.1016/j.cllc.2013.08.003.
Curwen GB, Tawn EJ, Cadwell KK, Guyatt L, Thompson J, Hill MA. 2012. mFISH Analysis of Chromsome Aberrations Induced In Vitro by Alpha-Particle Radiation: Examination of Dose-Response Relationships. Radiat Res. 178:414-424.
Danford, N. (2012), The Interpretation and Analysis of Cytogenetic Data., Methods Mol. Biol., 817:93-120. doi:10.1007/978-1-61779-421-6.
Darby, S. et al. (2005), Radon in homes and risk of lung cancer: Collaborative analysis of individual data from 13 European case-control studies., Br Med J., 330(7485):223–226. doi:10.1136/bmj.38308.477650.63.
Deshpande, A.A. et al. (1996), Alpha-Particle-Induced Sister Chromatid Exchange in Normal Human Lung Fibroblasts: Evidence for an Extranuclear Target., Radiation Research, 145(3):260-267, doi: 10.2307/3578980.
Desouky, O., N. Ding & G. Zhou (2015), ScienceDirect Targeted and non-targeted effects of ionizing radiation., J. Radiat. Res. Appl. Sci. 8(2):247–254. doi:10.1016/j.jrras.2015.03.003.
Dikomey, E. & I. Brammer (2000), Relationship between cellular radiosensitivity and non-repaired double-strand breaks studied for different growth states, dose rates and plating conditions in a normal human Žfibroblast line., Int. J. Radiat. Biol., 76:773-781.
Dong, J. et al. (2017), Inhibiting DNA-PKcs in a non-homologous end-joining pathway in response to DNA double-strand breaks., Oncotarget. 8(14):22662–22673. doi: 10.18632/oncotarget.15153.
Duan, W. et al. (2008), Lung specific expression of a human mutant p53 affects cell proliferation in transgenic mice., Transgenic Res. 17(3):355–366. doi:10.1007/s11248-007-9154-3.
Dubrova, Y.E. et al. (2002), Elevated Minisatellite Mutation Rate in the Post-Chernobyl Families from Ukraine., Am. J. Hum. Genet. 74(4):801-809, doi: 10.1086/342729.
Dubrova, Y.E. et al. (2000), Induction of minisatellite mutations in the mouse germline by low-dose chronic exposure to Y -radiation and fission neutrons., Mutat Res. 453(1):17–24. doi: 10.1016/s0027-5107(00)00068-3.
Dubrova. Y.E. et al. (1998), Stage specificity, dose response, and doubling dose for mouse minisatellite germ-line mutation induced by acute radiation., Proc. natl. Acad. Sci. 95(11):6251–6255. doi: 10.1073/pnas.95.11.6251.
Dubrova, Y.E. & M.A. Plumb (2002), Ionising radiation and mutation induction at mouse minisatellite loci The story of the two generations., Mutat Res., 499(2):143–150. doi: 10.1016/s0027-5107(01)00284-6
Durante M, Grossi GF, Napolitano M, Pugliese M, Gialanella G. 1992. Chromsome damage induced by high-LET alpha-particles in plateau-phase C3H 10T1/2 cells. Int J Radiat Biol. 62(5):571-580.
Edwards AA, Purrott RJ, Prosser JS, Lloyd DC. 1980. The induction of chromosome aberrations in human lymphocytes by alpha-radiation. Int J Radiat Biol. 38(1):83-91..
El-Zein, R.A. et al. (2017), Identification of Small and Non-Small Cell Lung Cancer Markers in Peripheral Blood Using Cytokinesis-Blocked Micronucleus and Spectral Karyotyping Assays., Cytogenet. Genome Res., 152(3):122–131, doi:10.1159/000479809.
El-Zein, R.A. et al. (2014), The Cytokinesis-Blocked Micronucleus Assay as a Strong Predictor of Lung Cancer: Extension of a Lung Cancer Risk Prediction Model., Cancer Epidemiol. Biomarkers Prev. 23(11):2462–2470, doi:10.1158/1055-9965.EPI-14-0462.
Eymin, B. & S. Gazzeri (2010), Role of cell cycle regulators in lung carcinogenesis., Cell Adh Migr. 4(1):114–123.
Egawa, H. et al. (2012), Radiation and smoking effects on lung cancer incidence by histological types among atomic bomb survivors., Radiat. Res., 178(3):191–201, doi:10.1667/rr2819.1.
Feldmann, E. et al. (2000), DNA double-strand break repair in cell-free extracts from Ku80-deficient cells: implications for Ku serving as an alignment factor in non-homologous DNA end joining., Nucleic Acids Res. 28(13):2585-2596. doi:10.1093/nar/28.13.2585.
Fenech, M. & A.T. Natarajan (2011), Molecular mechanisms of micronucleus, nucleoplasmic bridge and nuclear bud formation in mammalian and human cells., Mutagenesis 26(1):125-132. doi:10.1093/mutage/geq052.
Fernandez-Antoran, D. et al., (2019), Outcompeting p53-mutant cells in the normal esophagus by redox manipulation., Cell Stem Cell. 25(3):329-341. doi: 10.1016/j.stem.2019.06.011.
Ferguson, D.O. & F.W. Alt (2001), DNA double strand break repair and chromosomal translocation: Lessons from animal models., Oncogene, 20(40):5572–5579.
Fisher, G.H. et al. (2001), Induction and apoptotic regression of lung adenocarcinomas by regulation of a K-Ras transgene in the presence and absence of tumor suppressor genes., Genes Dev., 15(24):3249-3262, doi:10.1101/gad.947701.NSCLCs.
Flegal, M. et al. (2015), Measuring DNA Damage and Repair in Mouse Splenocytes After Chronic In Vivo Exposure to Very Low Doses of Beta-and Gamma-Radiation., J Vis Exp., (July):1-9. doi:10.3791/52912.
duFrain RJ, Littlefield G, Joiner EE, Frome EL. 1979. Human Cytogenetic Dosimetry: A Dose-Response Relationship for Alpha Particle Radiation from 241Am. Health Phys. 37:279-289.
Franken NAP, Hovingh S, Cate RT, Krawczyk P, Stap J, Hoebe R, Aten J, Barendsen GW. 2012. Relative biological effectiveness of high linear energy transfer alpha-particles for the induction of DNA-double-strand breaks, chromosome aberrations and reproductive cell death in SW-1573 lung tumour cells. Oncol reports. 27:769-774
Frankenberg D, Brede HJ, Schrewe UJ, Steinmetz C, Frankenberg-Scwager M, Kasten G, Pralle E. 1999. Induction of DNA Double-Strand Breaks by 1H and 4He Ions in Primary Human Skin Fibroblasts in the LET range of 8 to 124 keV/µm. Radiat Res. 151:540-549.
Fujimoto, J. et al. (2017), Development of Kras mutant lung adenocarcinoma in mice with knockout of the airway lineage-specific gene Gprc5a., Int. J. Cancer, 141(8):1589-1599, doi:10.1002/ijc.30851.
Geng, C. et al. (2017), SPOP regulates prostate epithelial cell proliferation and promotes ubiquitination and turnover of c-MYC oncoprotein., Oncogene. 36(33):4767-4777. doi:10.1038/onc.2017.80.
van Gent D.C., J.H. Hoeijmakers & R. Kanaar (2001), Chromosomal stability and the DNA double-stranded break connection., Nat. Rev. Genet. 2(3):196-206. doi:10.1038/35056049. http://www.ncbi.nlm.nih.gov/pubmed/11256071.
George, K.A. et al. (2009), Dose Response of g-Rays and Iron Nuclei for Induction of Chromosomal Aberrations in Normal and Repair-Deficient Cell Lines., Radiat. Res., 171(6):752-763.doi: 10.1667/RR1680.1.
George, J. et al., (2015), Comprehensive genomic profiles of small cell lung cancer., Nature. 524(7563):47-53. doi:10.1038/nature14664.
Ghazavi, F. et al. (2015), Molecular basis and clinical significance of genetic aberrations in B-cell precursor acute lymphoblastic leukemia., Exp Hematol. 43(8):640-653. doi:10.1016/j.exphem.2015.05.015.
Girard, L. et al. (2000), Genome-wide Allelotyping of Lung Cancer Identifies New Regions of Allelic Loss, Differences between Small Cell Lung Cancer and Non-Small Cell Lung Cancer, and Loci Clustering, Cancer Res., 60(17):4894-4906.
Goodhead, D.T. (2006), Energy deposition stochastics and track structure: What about the target?, Radiat. Prot. Dosimetry. 122(1-4):3-15. doi:10.1093/rpd/ncl498.
Gossen, J.A. et al. (1995), Spontaneous and X-ray-induced deletion mutations in a LacZ plasmid-based transgenic mouse model., Mutat Res., 331(1):89-97.
Gronroos, E. (2018), Tolerance of Chromosomal Instability in Cancer: Mechanisms and Therapeutic Opportunities., Cancer Res. 78(23):6529-6535, doi:10.1158/0008-5472.
de Groot, P. and R.F. Munden, (2012), Lung cancer epidemiology, risk factors, and prevention., Radiol Clin North Am., Sep;50(5):863-76.
Grudzenski, S. et al. (2010), Inducible response required for repair of low-dose radiation damage in human fibroblasts., Proc. Natl. Acad. Sci. USA. 107(32): 14205-14210, doi:10.1073/pnas.1002213107.
Guarnerio, J. et al. (2016), Oncogenic Role of Fusion-circRNAs Derived from Article Oncogenic Role of Fusion-circRNAs Derived from Cancer-Associated Chromosomal Translocations., Cell. 165(2):289-302. doi:10.1016/j.cell.2016.03.020.
Hada, M. & A.G. Georgakilas (2008), Formation of Clustered DNA Damage after High-LET Irradiation: A Review., J. Radiat. Res., 49(3):203-210. doi:10.1269/jrr.07123.
Hagmar, L. et al. (2004), Impact of Types of Lymphocyte Chromosomal Aberrations on Human Cancer Risk : Results from Nordic and Italian Cohorts., Cancer Res., 64(6):2258-2263. doi: 10.1158/0008-5472.
Hamza VZ and Mohankumar MN. 2009. Cytogenetic damage in human blood lymphocytes exposed in vitro to radon. Mutat Res. 661(1-2):1-9.
Han, L., (2014), Cytogenetic analysis of peripheral blood lymphocytes, many years after exposure of workers to low-dose ionizing radiation., Mutat. Res. Genet. Toxicol. Environ. Mutagen, 771:1–5.
Hande, M.P. et al., (2003), Past Exposure to Densely Ionizing Radiation Leaves a Unique Permanent Signature in the Genome., Am J Hum Genet. 72:1162-1170. doi: 10.1086/375041.
Hanahan, D. & R.A. Weinberg (2011), Review Hallmarks of Cancer: The Next Generation., Cell. 144(5):646–674. doi:10.1016/j.cell.2011.02.013.
Harris, C.C. (1987), Human tissues and cells in carcinogenesis research., Cancer Res., Jan 1;47(1):1-10. PMID: 3539318.
Hazelton, W.D. et al. (2001), Analysis of a Historical Cohort of Chinese Tin Miners with Arsenic, Radon, Cigarette Smoke, and Pipe Smoke Exposures Using the Biologically Based Two-Stage Clonal Expansion Model., Radiat Res. 156(1):78–94. doi:10.1667/0033-7587(2001)156[0078:aoahco]2.0.co;2.
Hei, T.K et al. (1994), Malignant transformation of human bronchial epithelial cells by radon-simulated α-particles., Carcinogenesis 15(3):431-437, doi: 10.1093/carcin/15.3.431.
Hei, T.K. et al. (1997), Mutagenic effects of a single and an exact number of particles in mammalian cells., Proceedings of the National Academy of Sciences, 94(8):3765-3770. doi:10.1073/pnas.94.8.3765.
Heidenreich, W.F. and H.G. Paretzke, Promotion of initiated cells by radiation-induced cell inactivation., Radiat Res., Nov;170(5):613-7. doi: 10.1667/RR0957.1. PMID: 18959457.
Heng, H.H. et al. (2006), Cancer Progression by Non-Clonal Chromosome Aberrations., J. Cell. Biochem., 98(6):1424-1435, doi:10.1002/jcb.20964.
Heng, H.H. et al. (2006), Stochastic Cancer Progression Driven by Non-Clonal Chromosome Aberrations., J. Cell. Physiol., 208(2):461-472, doi:10.1002/jcp.
Gaymes, T.J. et al. (2002), Myeloid Leukemias Have Increased Activity of the Nonhomologous End-Joining Pathway and Concomitant DNA Misrepair that Is Dependent on the the Ku70/86 heterodimer., Cancer Res. 62(10):2791–2797.
Hoeijmakers, J.H. (2001a), Genome Maintenance for Preventing Cancer., Nature, 411:366–374. doi:10.1038/35077232.
Hubaux, R. et al. (2012), Arsenic, asbestos and radon: emerging players in lung tumorigenesis., Environ Health.11:89. doi:10.1186/1476-069X-11-89.
Hundley. J.E. et al. (1997), Increased Tumor Proliferation and Genomic Instability without Decreased Apoptosis in MMTV-ras Mice Deficient in p53., Mol Cell Biol. 17(2):723–731. doi:10.1128/MCB.17.2.723.
Irwin. M.E. et al. (2013), Small Molecule ErbB Inhibitors Decrease Proliferative Signaling and Promote Apoptosis in Philadelphia Chromosome - Positive Acute Lymphoblastic Leukemia., PLoS One, 8(8):1–10. doi:10.1371/journal.pone.0070608.
Iwakuma, T. & G. Lozano (2007), Crippling p53 activities via knock-in mutations in mouse models., Oncogene, 26(15):2177–2184. doi:10.1038/sj.onc.1210278.
Jang, M. et al. (2019), Dose Estimation Curves Following In Vitro X-ray Irradiation Using Blood From Four Healthy Korean Individuals., Ann. Lab. Med., 39(1):91-95. doi: 10.3343/alm.2019.39.1.91.
Janssen-Heijnen, M.L. and J.W. Coebergh, (2001), Trends in incidence and prognosis of the histological subtypes of lung cancer in North America, Australia, New Zealand and Europe., Lung Cancer, 31:123–37.
Jarvis E.M., J.A. Kirk & C.L. Clarke (1998), Loss of Nuclear BRCA1 Expression in Breast Cancers Is Associated with a Highly Proliferative Tumor Phenotype., Cancer Genet. Cytogenet., 101(2):109-115.
Jeggo, P.A. & L. Markus (2015), How cancer cells hijack DNA double-strand break repair pathways to gain genomic instability., Biochem J. 471(1):1–11. doi:10.1042/BJ20150582.
Jia, P., W. Pao & Z. Zhao (2014), Patterns and processes of somatic mutations in nine major cancers., BMC Med Genomics. 7(1):1–11. doi:10.1186/1755-8794-7-11.
Jia, Y. et al. (2016), EGF816 Exerts Anticancer Effects in Non - Small Cell Lung Cancer by Irreversibly and Selectively Targeting Primary and Acquired Activating Mutations in the EGF Receptor., Cancer Res., 76(6):1591–1602. doi:10.1158/0008-5472.CAN-15-2581.
Joiner, M. (2009), Basic Clinical Radiobiology, Edited by. [1] PJ Sadler, Next-Generation Met Anticancer Complexes Multitargeting via Redox Modul Inorg Chem 52 21.:375. doi:10.1201/b13224.
Jorge, S.-G. et al. (2012), Evidence of DNA double strand breaks formation in Escherichia coli bacteria exposed to alpha particles of different LET assessed by the SOS response., Appl. Radiat. Isot. 71(SUPPL.):66–70. doi:10.1016/j.apradiso.2012.05.007.
Jostes, R.F. (1996), Genetic, cytogenetic, and carcinogenic effects of radon: a review., Mutation Research/Fundamental and Molecular Mechanisms of Mutagenesis. 340(2-3):125-39. doi: 10.1016/S0165-1110(96)90044-5.
Kaiser JC, Blettner M, Stathopoulos GT. Biologically based models of cancer risk in radiation research. Int J Radiat Biol. 2021;97(1):2-11. doi: 10.1080/09553002.2020.1784490.
Kang, Z.J. et al. (2016), The Philadelphia chromosome in leukemogenesis., Chin. J. Cancer. 35:48, doi:10.1186/s40880-016-0108-0.
Karanjawala, Z.E. et al. (1999), The nonhomologous DNA end joining pathway is important for chromosome stability in primary fibroblasts., Curr. Biology 9(24):1501-4. doi:10.1016/S0960-9822(00)80123-2.
Karthik K, Rajan V, Pandey BN, Sivasubramanian K, Paul SFD, Venkatachalam P, 2019. Direct and bystander effects in human blood lymphocytes exposed to 241Am alpha particles and the relative biological effectiveness using chromosomal aberration and micronucleus assay. Int J Radiat Biol. 95(6):725-736.
Kasinski, A.L. & F.J. Slack (2012), miRNA-34 Prevents Cancer Initiation and Progression in a Therapeutically Resistant K-ras and p53-Induced Mouse Model of Lung Adenocarcinoma., Cancer Res., 72(11):5576–5588. doi:10.1158/0008-5472.
Kassie, F. et al. (2008), NIH Public Access. 1(7):1–16. doi:10.1158/1940-6207.
Kendall, G.M. & T.J. Smith (2002a), Doses to organs and tissues from radon and its decay products., J. Radiol. Prot. 22(4):389–406. doi: 10.1088/0952-4746/25/3/002.
Khan, M.A. et al. (1995), Inhaled radon-induced genotoxicity in Wistar rat, Syrian hamster, and Chinese hamster deep-lung fibroblasts in vivo., Mutat. Res., 334(2):131–137.
Khanna, K.K. & S.P. Jackson (2001), DNA double-strand breaks: signaling, repair and the cancer connection., Nat. Genet., 27(3):247–254.
Kim, H.R. et al. (2012), Distinct Clinical Features and Outcomes in Never-Smokers With Nonsmall Cell Lung Cancer Who Harbor EGFR or KRAS Mutations or ALK Rearrangement., Cancer, 118(3):729–739. doi:10.1002/cncr.26311.
Kim, M.P. & G. Lozano (2018), Mutant p53 partners in crime., Nat Publ Gr. 25(1):161-168. doi:10.1038/cdd.2017.185.
Kraemer, S.M. et al., (2000), Measuring the Spectrum of Mutation Induced by Nitrogen Ions and Protons in the Human-Hamster Hybrid Cell Line ALC., Rad Res., 153:743-751. doi: 10.1667/0033-7587(2000)153[0743:mtsomi]2.0.co;2.
Kreuzer, M. et al. (2000), Histopathologic findings of lung carcinoma in German uranium miners., Cancer. 89(12):2613-2621.
Kreuzer, M. et al., (2015), Lung cancer risk at low radon exposure rates in German uranium miners., Brit J Cancer. 113:1367-1369.
Krewski, D. et al. (2005), Residential Radon and Risk of Lung Cancer., Epidemiology. 16(2):137–145.
Krewski, D. et al. (2006), A combined analysis of north American case-control studies of residential radon and lung cancer., J. Toxicol. Environ. Heal. - Part A. 69(7–8):533–597.
Kuefner, M.A. et al. (2009), DNA Double-Strand Breaks and Their Repair in Blood Lymphocytes of Patients Undergoing Angiographic Procedures., Investigative radiology, 44(8):440-6.
Kuefner, M.A. et al. (2015), Chemoprevention of Radiation-Induced DNA Double-Strand Breaks with Antioxidants., Curr. Radiol. Reports, :1–6.
Kuhne, M., K. Rothkamm & M. Lobrich (2000), No dose-dependence of DNA double-strand break misrejoining following a-particle irradiation., Genes Chromosomes Cancer, 27(1):59-68.
Kuhne, M., G. Urban & M. Lobrich (2005), DNA Double-Strand Break Misrejoining after Exposure of Primary Human Fibroblasts to C K Characteristic X Rays, 29 kVp X-Rays and Co g-Rays., Radiat. Res., 676:669–676.
Kuramochi, M. et al. (2001), TSLC1 is a tumor-suppressor gene in human non-small- cell lung cancer., Nat. Genet., 27(4):427–430. doi: 10.1038/86934.
Kurgan, N. et al. (2017), Inhibition of Human Lung Cancer Cell Proliferation and Survival by Post-Exercise Serum Is Associated with the Inhibition of Akt, mTOR, p70 S6K, and Erk1/2., Cancers (Basel), 8;9(5): pii: E46, doi: 10.3390/cancers9050046.
Lang, G.A. et al. (2004), Gain of Function of a p53 Hot Spot Mutation in a Mouse Model of Li-Fraumeni Syndrome., Cell Press. 119(6):861–872. doi:10.1016/j.cell.2004.11.006.
de Lara C.M. et al. (2001), Dependence of the Yield of DNA Double-Strand Breaks in Chinese Hamster V79-4 Cells on the Photon Energy of Ultrasoft X Rays., Radiat. Res., 448:440–448. doi: 10.1667/0033-7587(2001)155[0440:DOTYOD]2.0.CO;2.
Larsen, J.E. & J.D. Minna (2011), Molecular Biology of Lung Cancer: Clinical Implications., Clin. Chest Med., 32(4):703–740. doi:10.1016/j.ccm.2011.08.003.
Leibowitz, M.L., C. Zhang & D. Pellman (2015), Chromothripsis: A New Mechanism for Rapid Karyotype Evolution., Annu. Rev. Genet., doi:10.1146/annurev-genet-120213-092228.
Leng, S. et al. (2013), Genetic variation in SIRT1 affects susceptibility of lung squamous cell carcinomas in former uranium miners from the Colorado plateau., Carcinogenesis. 34(5):1044-1050. doi: 10.1093/carcin/bgt024.
Lepage, C.C. et al. (2019), Detecting Chromosome Instability in Cancer: Approaches to Resolve Cell-to-Cell Heterogeneity., Cancers (Basel), 11(2):1-20. doi:10.3390/cancers11020226.
Levine, M.S. & A.J. Holland (2018), The impact of mitotic errors on cell proliferation and tumorigenesis., Genes Dev., 32(9-10):620–638. doi:10.1101/gad.314351.118.620.
Li, H. et al. (2007), Effects of rearrangement and allelic exclusion of JJAZ1 / SUZ12 on cell proliferation and survival., PNAS 104(50):20001–20006. doi: 10.1073/pnas.0709986104.
Li. Z. & Y. Xiong (2017), Cytoplasmic E3 ubiquitin ligase CUL9 controls cell proliferation, senescence, apoptosis and genome integrity through p53., Oncogene, 36(35):5212–5218. doi:10.1038/onc.2017.141.
Lieber, M.R. et al. (2010), Nonhomologous DNA End Joining (NHEJ) and Chromosomal Translocations in Humans., Subcell Biochem., 50:279-296, doi:10.1007/978-90-481-3471-7.
Lieber, M.R. et al. (2003), Mechanism and regulation of human non-homologous DNA end-joining., Nat Rev Mol Cell Biol. 4(9):712–720. doi:10.1038/nrm1202.
Lim, E.H. et al. (2009), Using Whole Genome Amplification ( WGA ) of Low-Volume Biopsies to Assess the Prognostic Role of EGFR, KRAS, p53, and CMET mutations in advanced-stage non-small cell lung cancer (NSCLC)., J. Thorac. Oncol. 4(1):12–21. doi:10.1097/JTO.0b013e3181913e28.
Lin, Y. et al. (2014), Differential Radiosensitivity Phenotypes of DNA-PKcs Mutations Affecting NHEJ and HRR Systems following Irradiation with Gamma-Rays or Very Low Fluences of Alpha Particles., PLoS One, 9(4), e93579. doi:10.1371/journal.pone.0093579.
Liu, M. et al. (2015), Clinical significance of age at diagnosis among young non-small cell lung cancer patients under 40 years old: a population-based study., Oncotarget. 6(42). doi:10.18632/oncotarget.5524.
Liu, X., J. Wang & L. Chen (2013), Whole-exome sequencing reveals recurrent somatic mutation networks in cancer., Cancer Lett. 340(2):270–276. doi:10.1016/j.canlet.2012.11.002.
Lloyd, S.M., M. Lopez & R. El-Zein (2013), Cytokinesis-Blocked Micronucleus Cytome Assay and Spectral Karyotyping as Methods for Identifying Chromosome Damage in a Lung Cancer Case-Control Population., Genes Chromosomes Cancer, 52(7):694–707. doi:10.1002/gcc.
Löbrich, M. et al. (1998), Joining of Correct and Incorrect DNA Ends at Double-Strand Breaks Produced by High-Linear Energy Transfer Radiation in Human Fibroblasts., Radiat Res. 150(6):619. doi:10.2307/3579884.
Lobrich, M. and P. Jeggo, (2017), A Process of Resection-Dependent Nonhomologous End Joining Involving the Goddess Artemis., Trends Biochem Sci. 42(9): 690-701. doi: 10.1016/j.tibs.2017.06.011.
Lobrich, M. et al. (2000), Joining of Correct and Incorrect DNA Double-Strand Break Ends in Normal Human and Ataxia Telangiectasia Fibroblasts., Genes Chromosomes Cancer, 27(1):59–68.
Loeb, L.A., K.R. Loeb and J.P. Anderson, (2003), Multiple mutations and cancer. PNAS. 100(3):776-781. doi: 10.1073/pnas.0334858100.
Lomax, M.E., L.K. Folkes & P.O. Neill (2013), Biological Consequences of Radiation-induced DNA Damage: Relevance to Radiotherapy, Clinical Oncology, 25:578–585. doi:10.1016/j.clon.2013.06.007.
López-Lázaro. M. (2018), The stem cell division theory of cancer., Crit. Rev. Oncol. Hematol., 123:95–113. doi:10.1016/j.critrevonc.2018.01.010.
Loucas. B.D. et al. (2013), Chromosome Damage in Human Cells by Gamma Rays, Alpha Particles and Heavy Ions: Track Interactions in Basic Dose-Response Relationships., Radiat Res. 179(1):9-20.
Lubin, J.H. et al. (1995), Lung Cancer in Radon-Exposed Miners and Estimation of Risk From Indoor Exposure., J. Natl. Cancer Inst., 87(11):817–827, doi: 10.1093/jnci/87.11.817.
Luo, P. et al. (2019), MiR-223-3p functions as a tumor suppressor in lung squamous cell carcinoma by miR-223-3p-mutant p53 regulatory feedback loop., J. Exp. Clin. Cancer Res., 38(1):1-12, doi: 10.1186/s13046-019-1079-1
Lv, T. et al. (2012), Over-Expression of LSD1 Promotes Proliferation, Migration and Invasion in Non-Small Cell Lung Cancer., PLoS One, 7(4):1–8. doi:10.1371/journal.pone.0035065.
Maffei, F. et al. (2004), Spectrum of chromosomal aberrations in peripheral lymphocytes of hospital workers occupationally exposed to low doses of ionizing radiation., Mutat. Res., 547(1-2):91–99. doi:10.1016/j.mrfmmm.2003.12.003.
Maier, P. et al. (2016), Cellular Pathways in Response to Ionizing Radiation and Their Targetability for Tumor Radiosensitization., Int. J. Mol. Sci., 17(1). pii: E102, doi:10.3390/ijms17010102.
Malu, S. et al. (2012), Role of non-homologous end joining in V(D)J recombination., Immunol Res. 54(1–3):233–246. doi:10.1007/s12026-012-8329-z.
Mao, X. et al. (2011), Chromosome rearrangement associated inactivation of tumour suppressor genes in prostate cancer., Am. J. Cancer Res., 1(5):604–617.
Martincorena, I. et al. (2018), Somatic mutant clones colonize the human esophagus with age., Science., Nov 23;362(6417):911-917. doi: 10.1126/science.aau3879. Epub 2018 Oct 18. PMID: 30337457; PMCID: PMC6298579.
Masumura, K. et al. (2002), Heavy-Ion-Induced Mutations in the gpt Delta Transgenic Mouse: Comparison of Mutation Spectra Induced by Heavy-Ion, X-Ray, and Y-Ray Radiation., Environ. Mol. Mutagen., 40(3):207–215, doi:10.1002/em.10108.
Matuo, Y. et al. (2018), Biological effects of carbon ion beams with various LETs on budding yeast Saccharomyces cerevisiae., Mutat Res Fund Mol Mech Mutagen. 810(November 2017):45–51. doi:10.1016/j.mrfmmm.2017.10.003.
McMahon, S.J. et al. (2016), Mechanistic Modelling of DNA Repair and Cellular Survival Following Radiation-Induced DNA Damage., Nat. Publ. Gr.(April):1–14. doi:10.1038/srep33290.
Meenakshi, C. & M.N. Mohankumar (2013), Synergistic effect of radon in blood cells of smokers - An in vitro study., Mutat. Res., 757(1):79–82. doi: 10.1016/j.mrgentox.2013.06.018.
Meenakshi, C., K. Sivasubramanian & B. Venkatraman (2017), Nucleoplasmic bridges as a biomarker of DNA damage exposed to radon., Mutat Res - Genet Toxicol Environ Mutagen. 814:22–28. doi:10.1016/j.mrgentox.2016.12.004.
Mehta, A. & J. Haber (2014), Sources of DNA Double-Strand Breaks and Models of Recombinational DNA Repair., Cold Spring Harb. Perspect Biol., 6:a016428.
Mes-Masson, A.-M. & O.N. Witte (1987), Role of The abl Oncogene in Chronic Myelogenous Leukemia., Advances in Cancer Research. 49:53-74. doi: 10.1016/S0065-230X(08)60794-0.
Mestres, M. et al. (2004), Analysis of alpha-particle induced chromosome aberrations in human lymphocytes, using pan-centromeric and pan-telomeric probes. Int J Radiat Biol, 80(10):737-744.
Metting, N.F. et al. (1992), Induction of Mutations by Bismuth-212 Alpha Particles at Two Genetic Loci in Human B-Lymphoblasts., Radiat Res. 132:339-345.
Mill, A.J. et al. (1996), Micronucleus Induction in Human Lymphocytes: Comparative Effects of X Rays, Alpha Particles, Beta Particles and Neutrons and Implications for Biological Dosimetry., Radiat Res. 145:575-585.
Miller, R.C. et al. (1995), The Biological Effectiveness of Radon-Progeny Alpha Particles., Radiat. Res. 142(1):61–69. doi:10.2307/3578967.
Miller, R.C. et al. (1999), The oncogenic transforming potential of the passage of single particles through mammalian cell nuclei., Proceedings of the National Academy of Sciences, 96(1):19-22, doi: 10.1073/pnas.96.1.19.
Minina, V.I. et al. (2017), Polymorphisms of GSTM1, GSTT1, GSTP1 genes and chromosomal aberrations in lung cancer patients., J. Cancer Res. Clin. Oncol, 143(11):2235–2243, doi:10.1007/s00432-017-2486-3.
Mizukami, T. et al. (2014), Molecular Mechanisms Underlying Oncogenic RET Fusion in lung adenocarcinoma., J Thorac Oncol. 9(5):622–630. doi:10.1097/JTO.0000000000000135.
Monchaux, G. et al. (1994), Carcinogenic and Cocarcinogenic Effects of Radon and Radon Daughters in Rats., Environmental Health Perspectives, 102(1):64-73, doi: 10.1289/ehp.9410264
Moore, S., F.K.T. Stanley & A.A. Goodarzi AA. (2014), The repair of environmentally relevant DNA double strand breaks caused by high linear energy transfer irradiation - No simple task., DNA repair, 17:64–73. doi: 10.1016/j.dnarep.2014.01.014.
Moquet, J.E. et al. (2001), Lymphocytes Chromsomal Aberrations and Their Complexity Induced In Vitro by Plutonium-239 Alpha-Particles and Detected by FISH., Cell Mol Biol. 47(3):549-556.
Morishita, M. et al. (2016), Chromothripsis-like chromosomal rearrangements induced by ionizing radiation using proton microbeam irradiation system., Oncotarget, 7(9):10182-10192, doi:10.18632/oncotarget.7186.
Mukherjee, S. et al. (2016), Chromosomal microarray provides enhanced targetable gene aberration detection when paired with next generation sequencing panel in profiling lung and colorectal tumors., Cancer Genet., 209(4):119–129, doi:10.1016/j.cancergen.2015.12.011.
Muller, P.A.J., K.H. Vousden & J.C. Norman (2011), p53 and its mutants in tumor cell migration and invasion., J. Cell. Biol., 192(2):209–218. doi:10.1083/jcb.201009059.
Murakami, H. & S. Keeney (2008), Regulating the formation of DNA double-strand breaks in meiosis., Genes Dev. 22(3):286–292. doi:10.1101/gad.1642308.
Nagasawa, H. et al. (1990), Cytogenetic effects of extremely low doses of plutonium-238 alpha-particle irradiation in CHO K-1 cells., Mutation Research/Fundamental and Molecular Mechanisms of Mutagenesis.244(3):233-8. doi: 10.1016/0165-7992(90)90134-6.
Nagasawa, H., Robertson J., Little J.B. (1990b), Induction of chromosomal aberrations and sister chromatid exchanges by alpha particles in density-inhibited cultures of mouse 10T1/2 and 3T3 cells., Int J Radiat Biol. 57(1):35-44.
Nagashima, H. et al. (2018), Induction of somatic mutations by low-dose X-rays: the challenge in recognizing radiation-induced events., J Radiat Res, 59(October 2017):11–17. doi:10.1093/jrr/rrx053.
Nikjoo, H. et al. (2001), Computational Approach for Determining the Spectrum of DNA Damage Induced by Ionizing Radiation., Radiat Res. 156(5 Pt 2):577-583.
Norppa, H. et al. (2006), Chromosomal aberrations and SCEs as biomarkers of cancer risk., Mut Res Fund Mol Mech Mutagen, 600:37–45. doi:10.1016/j.mrfmmm.2006.05.030.
NRC. 1990. Health Effects of Exposure to Low Levels of Ionizing Radiation (BEIR V).
Ohshima, K. et al. (2017), Integrated analysis of gene expression and copy number identified potential cancer driver genes with amplification-dependent overexpression in 1,454 solid tumors., Sci Rep. 7(1):641. doi:10.1038/s41598-017-00219-3. [accessed 2019 Jul 25]. http://www.ncbi.nlm.nih.gov/pubmed/28377632.
Okayasu R. (2012), Repair of DNA damage induced by accelerated heavy ions—a mini review., Int J Cancer, 1000:991–1000. doi:10.1002/ijc.26445.
Paik, P.K. et al. (2012), Driver Mutations Determine Survival in Smokers and never-smokers with stage IIIB/IV lung adenocarcinomas., Cancer 118:5840-5847. doi:10.1002/cncr.27637.
Pal, H.C. et al. (2013), Delphinidin Reduces Cell Proliferation and Induces Apoptosis of Non-Small-Cell Lung Cancer Cells by Targeting EGFR / VEGFR2 Signaling Pathways., PLoS ONE 8(10):1–13. doi:10.1371/journal.pone.0077270.
Panov, S.Z. (2005), Molecular biology of the lung cancer., Radiol and Oncol, 39(3):197–210.
Patel, K.J. et al. (1998), Involvement of Brca2 in DNA Repair., Mol Cell, 1(3):347-57. doi: 10.1016/S1097-2765(00)80035-0.
Paull, T.T. et al. (2000), A critical role for histone H2AX in recruitment of repair factors to nuclear foci after DNA damage., Current Biology, 10(15):886–895. doi:10.1016/S0960-9822(00)00610-2
Pear, B.W.S. et al. (1998), Efficient and Rapid Induction of a Chronic Myelogenous Leukemia-Like Myeloproliferative Disease in Mice Receiving P210 bcr/abl-Transduced Bone Marrow., Blood, 92(10):3780–3792.
Perera, D. et al. (2016), Differential DNA repair underlies mutation hotspots at active promoters in cancer genomes, Nature, 532:259-263, doi:10.1038/nature17437.
Pitot, H. (1993), The molecular biology of carcinogenesis., Cancer. 72(S3):962–970. doi:10.1002/1097-0142(19930801)
Polo, S.E. & S.P. Jackson (2011), Dynamics of DNA damage response proteins at DNA breaks: a focus on protein modifications., Genes Dev:409–433. doi:10.1101/gad.2021311.c
Povirk, L.F. (2006), Biochemical mechanisms of chromosomal translocations resulting from DNA double-strand breaks., DNA repair, 5(9-10):1199–1212. doi:10.1016/j.dnarep.2006.05.016.
Ptácek, O. et al. (2001), Induction and repair of DNA damage as measured by the Comet assay and the yield of somatic mutations in gamma-irradiated tobacco seedlings., Mutat Res Genet Toxicol Environ Mutagen., 491(1-2):17–23. doi:10.1016/S1383-5718(00)00146-7.
Pucci, B., Kasten, M. & A. Giordano (2000), Cell Cycle and Apoptosis, Neoplasia, 1. 2(4):291–299. .doi: 10.1038/sj.neo.7900101.
Puig, R. et al. (2016), Analysis of alpha-particle-induced chromosomal aberrations by chemically-induced PCC. Elaboration of dose-effect curves., Int J Radiat Biol. 92(9):493-501.
Purrott, R.J. et al. (1980), The induction of chromosome aberrations in human lymphocytes by in vitro irradiation with alpha-particles from plutonium-239., Int J Radiat Biol. 38(3):277-284.
Raabe, O.G. (2011), Toward improved ionizing radiation safety standards., Health Phys 101:84–93; doi: 10.1097/HP.0b013e31820c0584.
Rage, E. et al., (2020), PUMA – pooled uranium miners analysis: cohort profile., Occup Environ Med. 77:194-200. doi: 10.1136/oemed-2019-105981
Ramkissoon, A. et al. (2018), Histopathologic Analysis of Lung Cancer Incidence Associated with Radon Exposure among Ontario Uranium Miners., Int J Environ Res Public Health, 15(11):2413, doi:10.3390/ijerph15112413.
Robertson, A. et al. (2013), The cellular and molecular carcinogenic effects of radon exposure: A review., International Journal of Molecular Sciences.14(7):14024-63. doi: 10.3390/ijms140714024.
Robertson, J.B. et al. (1983), Oncogenic Transformation of Mouse BALB / 3T3 Cells by Plutonium-238 Alpha Particles., Radiation Research. 96(2):261-74.doi: 10.2307/3576209.
Rode, A. et al. (2016), Chromothripsis in cancer cells : An update., Int J Cancer, 2333:2322–2333. doi:10.1002/ijc.29888.
Rodríguez-Martínez, Á. et al. (2018), Residential radon and small cell lung cancer. A systematic review., Cancer Lett. 426:57–62. doi:10.1016/j.canlet.2018.04.003.
Rogakou, E.P. et al. (1999), Megabase Chromatin Domains Involved in DNA Double-Strand Breaks In Vivo., The Journal of Cell Biology.146(5):905-16. doi: 10.1083/jcb.146.5.905.
Roth, J.A. et al. (1996), Retrovirus-mediated wild-type p53 gene transfer to tumors of patients with lung cancer., Nature Medicine.2(9):985-91. doi: 10.1038/nm0996-985.
Rothkamm, K. et al. (2015), DNA damage doci: Meaning and Significance., Environ Mol Mutagen, 56(6):491-504. doi:10.1002/em.21944.
Rothkamm, K. & M. Lo (2003), Evidence for a lack of DNA double-strand break repair in human cells exposed to very low x-ray doses., Proceedings of the National Academy of Sciences.100(9):5057-62. doi: 10.1073/pnas.0830918100.
Rube, C.E. et al. (2008), DNA Double-Strand Break Repair of Blood Lymphocytes and Normal Tissues Analysed in a Preclinical Mouse Model: Implications for Radiosensitivity Testing., Clin Cancer Res, 14(20):6546–6556. doi:10.1158/1078-0432.CCR-07-5147.
Ruhm, W. et al. (2016), Dose-rate effects in radiation biology and radiation protection., Ann ICRP, 2016. 853 45(1_suppl): p. 262-279. doi: 10.1177/0146645316629336.
Russell, W.L. et al. (1957), Radiation Dose Rate and Mutation Frequency., Science, 128(3338):1546-1550, doi: 10.1126/science.128.3338.1546.
Russo, A. et al. (2015), Genomic instability: Crossing Pathways at the Origin of Structural and Numerical Chromosome Changes., Environ Mol Mutagen, 56:563-580, doi:10.1002/em.21945.
Rydberg, B. et al. (2002), Spatial Distribution and Yield of DNA Double-Strand Breaks Induced by 3-7 MeV Helium Ions in Human Fibroblasts., Radiat Res. 158(1):32-42.
Rydberg, B. et al. (2005), Dose-Dependent Misrejoining of Radiation-Induced DNA Double-Strand Breaks in Human Fibroblasts: Experimental and Theoretical Study for High- and Low-LET Radiation., Radiat Res, 163(5):526–534. doi:10.1667/RR3346.
Sage, E. & N. Shikazono (2017), Radiation-induced clustered DNA lesions: Repair and mutagenesis., Free Radic Biol Med. 107(December 2016):125–135. doi:10.1016/j.freeradbiomed.2016.12.008.
Samet, J.M. & G.R. Eradze (2000), Radon and lung cancer risk: taking stock at the millenium., Environ Health Perspect.; 108(Suppl 4):635–641.doi: 10.1289/ehp.00108s4635.
San Filippo, J. & P. Sung & H. Klein (2008), Mechanism of Eukaryotic Homologous Recombination., Annu Rev Biochem. 77(1):229–257. doi:10.1146/annurev.biochem.77.061306.125255.
Sanders, H.R. & M. Albitar (2010), Somatic mutations of signaling genes in non-small-cell lung cancer., Cancer Genet Cytogenet. 203(1):7–15. doi:10.1016/j.cancergencyto.2010.07.134.
Santovito, A. & P. Cervella & M. Delpero (2013), Increased frequency of chromosomal aberrations and sister chromatid exchanges in peripheral lymphocytes of radiology technicians chronically exposed to low levels of ionizing radiations., Environ Toxicol Pharmacol. 37(1):396–403. doi:10.1016/j.etap.2013.12.009.
Sasai, K. et al. (2011), Oncogene-Mediated Human Lung Epithelial Cell Transformation Produces Adenocarcinoma Phenotypes In Vivo., Cancer Res., 71(7):2541–2549. doi:10.1158/0008-5472.CAN-10-2221.
Sasaki, T. et al. (2010), The Biology and Treatment of EML4-ALK Non-Small Cell Lung Cancer., Eur. J. Cancer, 46(10):1773–1780. doi:10.1016/j.ejca.2010.04.002.The.
Sato, M. et al. (2006), Multiple oncogenic changes (K-RAS(V12), p53 knockdown, mutant EGFRs, p16 bypass, telomerase) are not sufficient to confer a full malignant phenotype on human bronchial epithelial cells., Cancer Res 66(4): 2116-2128. doi: 10.1158/0008-5472.CAN-05-2521.
Sato, T. et al. (2017), Ex vivo model of non small cell lung cancer using mouse lung epithelial cells., Oncol. Lett., 14(6):6863–6868. doi:10.3892/ol.2017.7098.
Schabath, M.B. et al. (2016), Differential association of STK11 and TP53 with KRAS., Oncogene, 35(24):3209–3216. doi:10.1038/onc.2015.375.
Schipler, A. & G. Iliakis (2013), DNA double-strand – break complexity levels and their possible contributions to the probability for error-prone processing and repair pathway choice., Nucleic Acids Res., 41(16):7589–7605. doi:10.1093/nar/gkt556.
Schmid, E. et al. (1996), Analysis of chromosome aberrations in human peripheral lymphocytes induced by in vitro alpha-particle irradiation., Radiat Environ Biophys. 35:179-184.
Schmid, E. et al. (2002), The Effect of 29 kV X Rays on the Dose Response of Chromosome Aberrations in The Effect of 29 kV X Rays on the Dose Response of Chromosome Aberrations in Human Lymphocytes., Radiat. Res., 158(6):771–777. doi: 10.1667/0033-7587(2002)158[0771:TEOKXR]2.0.CO;2.
Schmidt, P. and J. Kiefer, (1998), Deletion-pattern analysis of a-particle and x-ray induced mutations at the HPRT locus of V79 Chinese hamster cells., Mutat Res. 412:149-161. doi: 10.1016/s0027-5107(98)00159-6.
Schwartz, J.L. et al. (1991), Differential locus sensitivity to mutation induction by ionizing radiations of different LETs in Chinese hamster ovary K1 cells., Carcinog. 12(9):1721-1726.
Sheen, S. et al. (2016), An updated review of case-control studies of lung cancer and indoor radon-Is indoor radon the risk factor for lung cancer?, Ann. Occup. Environ. Med. 28(1). doi:10.1186/s40557-016-0094-3.
Shelke, S. & B. Das (2015), Dose response and adaptive response of non- homologous end joining repair genes and proteins in resting human peripheral blood mononuclear cells exposed to g-radiation., (December 2014):365–379. doi:10.1093/mutage/geu081.
Sherborne, A.L. et al. (2015), Mutational Analysis of Ionizing Radiation Induced Article Mutational Analysis of Ionizing Radiation Induced Neoplasms., Cell Reports. 12(11):1915–1926. doi:10.1016/j.celrep.2015.08.015.
Shlien, A. & D. Malkin (2009), Copy number variations and cancer., Genome Medicine, 1(6):62, doi:10.1186/gm62.
Shore, R.E. et al. (2018), Implications of recent epidemiologic studies for the linear nonthreshold model 879 and radiation protection. J Radiol Prot. 38(3):1217-1233. doi: 10.1088/1361-880 6498/aad348.
Simsek, D. & M. Jasin (2010), HHS Public Access., 118(24):6072–6078. doi:10.1002/cncr.27633.
Sishc, B.J. & A.J. Davis (2017), The Role of the Core Non-Homologous End Joining Factors in Carcinogenesis and Cancer., Cancers (Basel), 9(7): pii E82.
Smerhovsky, Z. et al. (2002), Increased risk of cancer in radon-exposed miners with elevated frequency of chromosomal aberrations., Mutat. Res., 514(1-2):165-76, doi: 10.1016/S1383-5718(01)00328-X.
Smith, J. et al. (2001), The influence of DNA double-strand break structure on end-joining in human cells., Nucleic Acids Res., 29(23):4783–4792. doi: 10.1093/nar/29.23.4783.
Smith, J. et al. (2003), Impact of DNA ligase IV on the delity of end joining in human cells., Nucleic Acids Res., 31(8). doi:10.1093/nar/gkg317.
Smith, T.A. et al. (2017), Radioprotective agents to prevent cellular damage due to ionizing radiation. Journal of Translational Medicine.15(1).doi:10.1186/s12967-017-1338-x.
Sobue, T. et al., (1999), Trends of lung cancer incidence by histologic type: a population-based study in Osaka, Japan. Jpn J Cancer Res. 1999;90:6–15. [PubMed: 10076559]
Soda, M. et al. (2007), Identification of the transforming EML4 – ALK fusion gene in non-small-cell lung cancer., Nature, 448(7153):561-566. doi:10.1038/nature05945.
Somers, C.M. et al. (2004), Gamma radiation-induced heritable mutations at repetitive DNA loci in out-bred mice., Mutat. Res., 568(1):69–78. doi:10.1016/j.mrfmmm.2004.06.047.
Stevens, D.L. et al. (2014), The Influence of Dose Rate on the Induction of Chromosome Aberrations and Gene Mutation after Exposure of Plateau Phase V79-4 Cells with High-LET Alpha Particles., Radiat. Res., 182(3):331–337, doi:10.1667/RR13746.1.
Stopper, H. et al. (2003), Increased cell proliferation is associated with genomic instability: elevated micronuclei frequencies in estradiol-treated human ovarian cancer cells., Mutagenesis 18(3):243-247. doi:10.1093/mutage/18.3.243.
Sudprasert, W., P. Navasumrit & M. Ruchirawat (2006), Effects of low-dose gamma radiation on DNA damage, chromosomal aberration and expression of repair genes in human blood cells., Int. J. Hyg. Environ.-Health, 206:503-511.
Sun, Q. et al. (2016), Overexpression of ZIC5 promotes proliferation in non-small cell lung cancer., BioChem. & Biophys Res. Comm. 479:502–509. doi:10.1016/j.bbrc.2016.09.098.
Sutherland, B.M. et al. (2000), Clustered DNA damages induced in isolated DNA and in human cells by low doses of ionizing radiation., J. of Rad. Res. 43 Suppl(S):S149-52. doi: 10.1269/jrr.43.S149
Suto, Y. et al. (2015), Construction of a cytogenetic dose – response curve for low-dose range gamma-irradiation in human peripheral blood lymphocytes using three-color FISH., Mutat. Res. Genet. Toxicol. Environ. Mutagen, 794:32–38. doi: 10.1016/j.mrgentox.2015.10.002.
Suzuki, K. & T.K. Hei (1996), Mutation induction in gamma-irradiated primary human bronchial epithelial cells and molecular analysis of the HPRT- mutants., Mutat Res., 349(1):33-41. doi: 10.1016/0027-5107(95)00123-9.
Targa, A. & G. Rancati (2018), Cancer: a CINful evolution., Curr. Opin. Cell. Biol., 52:136-144, doi: 10.1016/j.ceb.2018.03.007
Tawn, E.J. & H. Thierens (2009), Dose Response Relationships for Chromsome Aberrations Induced by Low Doses of Alpha-Particle Radiation., Radiat Prot Dosim. 135(4):268-271.
Terato, H. & H. Ide (2005), Clustered DNA damage induced by heavy ion particles., Biol Sci Sp. 18(4):206–215. doi:10.2187/bss.18.206.
Testa, A. et al. (2018), Analysis of Radiation-Induced Chromsomal Aberrations on a Cell-by-Cell Basis after Alpha-Particle Microbeam Irradiation: Experimental Data and Simulations., Radiat Res. 189:597-604.
Thacker, J., A. Stretch & D.T. Goodhead (1982), The Mutagenicity of Alpha-Particle from Plutonium-238., Radiat Res. 92:343-352.
Themis, M. et al. (2013), Reduced chromosome aberration complexity in normal human bronchial epithelial cells exposed to low-LET gamma-rays and high-LET alpha-particles., Int J Radiat Biol. 89(11):934-943.
Thibervile, L. et al. (1995), Advances in Brief Evidence of Cumulative Gene Losses with Progression of Premalignant Epithelial Lesions to Carcinoma of the Bronchus., Cancer Res., (55):5133–5139.
Thomas, P., K. Umegaki & M. Fenech (2003), Nucleoplasmic bridges are a sensitive measure of chromosome rearrangement in the cytokinesis-block micronucleus assay., Mutagenesis, 18(2):187-194, doi:10.1093/mutage/18.2.187.
Thompson, L.L. et al. (2017), Evolving Therapeutic Strategies to Exploit Chromosome Instability in Cancer., Cancers (Basel), 9(11):1-22. doi:10.3390/cancers9110151.
Tirmarchel, M. et al. (1993), Mortality of a cohort of French uranium miners exposed to relatively low radon concentrations., British Journal of Cancer. 67(5):1090-7. doi: 10.1038/bjc.1993.200.
To, M.D. et al. (2011), Progressive Genomic Instability in the FVB / Kras LA2 Mouse Model of Lung Cancer., Mol. Cancer Res., 9(10):1339–1346. doi:10.1158/1541-7786.MCR-11-0219.
Torres-Durán, M. et al. (2014), Residential radon and lung cancer in never smokers. A systematic review., Cancer Lett. 345(1):21–26. doi:10.1016/j.canlet.2013.12.010.
Trask, B.J. (2002), Human cytogenetics: 46 chromosomes, 46 years and counting, Nature Reviews Genetics, 3(10):769-778, doi:10.1038/nrg905.
Tu. S. et al. (2018), Effect of taurine on cell proliferation and apoptosis human lung cancer A549 cells., Oncol. Lett., 15(4):5473–5480. doi:10.3892/ol.2018.8036.
Tucker, J.D. et al. (2005a), Persistence of Chromosome Aberrations Following Acute Radiation: I, PAINT Translocations, Dicentrics, Rings, Fragments, and Insertions., Environ. Mol. Mutagen., 45(2-3):229-248, doi:10.1002/em.20090.
Tucker, J.D. et al. (2005b), Persistence of Chromosome Aberrations Following Acute Radiation: II, Does It Matter How Translocations Are Scored?, Environ. Mol. Mutagen., 45(2-3):249-257, doi:10.1002/em.20089.
Vacquier, B. et al. (2008), Mortality risk in the French cohort of uranium miners: extended follow-up, Occup. Environ. Med., 65(9):597-603, doi:10.1136/oem.2007.034959.
Varella-Garcia, M. (2009), Chromosomal and genomic changes in lung cancer., Cell Adh. Migr. 4(1):100–106.
Vellingiri, B. et al. (2014), Cytogenetic endpoints and Xenobiotic gene polymorphism in lymphocytes of hospital workers chronically exposed to ionizing radiation in Cardiology, Radiology and Orthopedic Laboratories., Ecotoxicol Environ. Saf., 100:266–274. doi:10.1016/j.ecoenv.2013.09.036.
Venkitaraman, A.R. (2002), Cancer suceptibility and the Functions of BRCA1 and BRCA2., Cell, 108(2):171–182.
Ventura, A. et al. (2007), Restoration of p53 function leads to tumour regression in vivo., Nature, 445(February). doi:10.1038/nature05541.
Vignard, J., G. Mirey & B. Salles (2013), Ionizing-radiation induced DNA double-strand breaks: A direct and indirect lighting up., Radiother Oncol., 108:362–369. doi:10.1016/j.radonc.2013.06.013.
Vodenkova, S. et al. (2015), Structural chromosomal aberrations as potential risk markers in incident cancer patients., Mutagenesis, 30(4):557–563, doi:10.1093/mutage/gev018.
Vodicka, P. et al. (2018), Genetic variation of acquired structural chromosomal aberrations., Mutat. Res. Gen. Tox. En., 836(5):13–21. doi:10.1016/j.mrgentox.2018.05.014.
Vogelstein, B. & K.W. Kinzler (2004), Cancer genes and the pathways they control., Nat. Med., 10(8):789–799. doi:10.1038/nm1087.
Walsh, L. et al. (2010), Radon And The Risk of Cancer Mortality- International Poisson Models For The German Uranium Miners Cohort., Health Phys., 99(3):292-300, doi:10.1097/HP.0b013e3181cd669d.
Wanitchakool, P. et al. (2012), Cleistanthoside A tetraacetate-induced DNA damage leading to cell cycle arrest and apoptosis with the involvement of p53 in lung cancer cells., Eur. J. Pharmacol. 696(1–3):35–42. doi:10.1016/j.ejphar.2012.09.029.
Ward, J. F. (1988), DNA Damage Produced by Ionizing Radiation in Mammalian Cells: Identities, Mechanisms of Formation, and Reparability., Prog. Nucleic Acid Res. Mol. Biol. 35(C):95–125. doi:10.1016/S0079-6603(08)60611-X.
Warin, R.F. et al. (2014), Induction of Lung Cancer Cell Apoptosis through a p53 Pathway by [6]-Shogaol and Its Cysteine-Conjugated Metabolite M2., Journal of Agricultural and Food Chemistry. 62(6). doi:10.1021/jf405573e.
Waters, C.A. et al. (2014), The fidelity of the ligation step determines how ends are resolved during nonhomologous end joining., Nat. Commun. 5:1–11. doi:10.1038/ncomms5286.
Weaver, D.A. et al. (2000), Localization of tumor suppressor gene candidates by cytogenetic and short tandem repeat analyses in tumorigenic human bronchial epithelial cells., Carcinogenesis 21(2):205-211, doi:10.1093/carcin/21.2.205.
Weaver, D.A. et al. (1997), Cytogenetic and molecular genetic analysis of tumorigenic human bronchial epithelial cells induced by radon alpha particles., Carcinogenesis. 18(6):1251-1257
Weinstock, D. et al. (2006), Modeling oncogenic translocations: Distinct roles for double-strand break repair pathways in translocation formation in mammalian cells., DNA Repair 5:1065-1074.
Welcker, M. & B.E. Clurman (2008), FBW7 ubiquitin ligase: a tumour suppressor at the crossroads of cell division, growth and differentiation., Nature Publishing Group. doi:10.1038/nrc2290.
Werner, A.E., Y. Wang & P.W. Doetsch (2017), A Single Exposure to Low- or High-LET Radiation Induces Persistent Genomic Damage in Mouse Epithelial Cells In Vitro and in Lung Tissue, Radiat. Res., 188(4):373–380, doi:10.1667/RR14685.1.
Wessendorf, P. et al. (2014), Deficiency of the DNA repair protein nibrin increases the basal but not the radiation induced mutation frequency in vivo., Mutat Res - Fundam Mol Mech Mutagen. 769:11–16. doi:10.1016/j.mrfmmm.2014.07.001.
Wilhelm, T. et al. (2014), Spontaneous slow replication fork progression elicits mitosis alterations in homologous recombination-deficient mammalian cells., Proc. Natl. Acad. Sci. U.S.A., 111(2). doi:10.1073/pnas.1311520111.
Wilson, T.E. et al. (2015), Large transcription units unify copy number variants and common fragile sites arising under replication stress., Genome Res. 25(2):189–200. doi:10.1101/gr.177121.114.
Winegar, R.A. et al. (1994), Radiation-induced point mutations, deletions and micronuclei in lacI transgenic mice., Mutat Res., 307(2):479–487. doi: 10.1016/0027-5107(94)90258-5.
Wistuba, I.I. et al. (1999), Sequential molecular abnormalities are involved in the multistage development of squamous cell lung carcinoma., Oncogene, 18(3):643-50, doi: 10.1038/sj.onc.1202349.
Wrage, M. et al. (2009), Human Cancer Biology Genomic Profiles Associated with Early Micrometastasis in Lung Cancer: Relevance of 4q Deletion., Clin. Cancer Res., 15(5):1566–1575, doi:10.1158/1078-0432.CCR-08-2188.
Wu LJ, Randers-Pehrson G, Xu A, Waldren CA, Geard CR, Yu ZL, Hei TK. 1999. Targeted cytoplasmic irradiation with alpha particles induces mutations in mammalian cells. Proc Natl Acad Sci USA. 96:4959-4964.
Yamada, Y. et al. (2017), Effect of Age at Exposure on the Incidence of Lung and Mammary Cancer after Thoracic X-Ray Irradiation in Wistar Rats., Radiat. Res., 187(2):210–220, doi:10.1667/RR14478.1.
Yamada, Y. et al. (2002), Induction Of Micronuclei In A Rat Alveolar Epithelia Cell Line By Alpha Particle Irradiation., Radiat Prot Dosimetry, 99:219–222.
Zhang, N. et al. (2016), Biochimica et Biophysica Acta Classi fi cation of cancers based on copy number variation landscapes., BBA - Gen. Subj., 1860(11):2750-2755, doi:10.1016/j.bbagen.2016.06.003.
Zhong, C. et al. (2005), MAPK / AP-1 signal pathway in tobacco smoke-induced cell proliferation and squamous metaplasia in the lungs of rats., Carcinogenesis 26(12):2187–2195. doi:10.1093/carcin/bgi189.
Zhu, L.X. et al. (1996), Cellular and Molecular Analysis of Mutagenesis Induced by Charged Particles of Defined Linear Energy Transfer., Radiat Res. 145:251-259.
Zgheib, E. et al. (2019) Application of three approaches for quantitative AOP development to renal toxicity., Comput Toxicol. 11:1-3.
Zölzer, F. et al., (2013), Micronuclei in lymphocytes from radon spa personnel in the Czech Republic, Int Arch Occup Environ Health., Aug;86(6):629-33. doi: 10.1007/s00420- 012-0795-z. Epub 2012 Jul